Minerals
Rattus norvegicus, Comparative Toxicogenomics Database, MeSH D008903

Effects on cell and tissue processes:
- [Plant Preparations co-treated with Minerals co-treated with ferric oxide co-treated with Zinc Oxide] inhibits the reaction [Streptozocin affects creatinine metabolic process], in Urine (PMID 22116744)
- [Plant Preparations co-treated with Minerals co-treated with ferric oxide co-treated with Zinc Oxide] inhibits the reaction [Streptozocin results in increased glutathione biosynthetic process], in Kidney (PMID 22116744)
- [Plant Preparations co-treated with Minerals co-treated with ferric oxide co-treated with Zinc Oxide] inhibits the reaction [Streptozocin results in increased lipid catabolic process], in Kidney (PMID 22116744)
- [Plant Preparations co-treated with Minerals co-treated with ferric oxide co-treated with Zinc Oxide] inhibits the reaction [Streptozocin affects regulation of glomerular filtration], in Kidney (PMID 22116744)
- [Plant Preparations co-treated with Minerals co-treated with ferric oxide co-treated with Zinc Oxide] inhibits the reaction [Streptozocin results in increased superoxide dismutase activity], in Kidney (PMID 22116744)
